# Narirutin
KEGG compound C09793
Also called: Naringenin 7-O-rutinoside

[Properties]
* Formula: C27H32O14
* Exact mass: 580.1792
* Mol weight: 580.53

[Classification]
* Lipids > PK  Polyketides > PK12 Flavonoids > PK1214 Flavanones
* Phytochemical compounds > Flavonoids > Flavonoids > Flavanones
* Glycosides > O-glycosides > Flavonoid glycosides > Flavanones
* Dietary phytochemicals [br08012.html] > Flavonoids

[Cross-references]
* CAS: 14259-46-2
* PubChem: 11981
* LIPIDMAPS: LMPK12140236
* KNApSAcK: C00000984
* NIKKAJI: J216.930D
